A biochemical reaction

[Equation]
4'-O-Methylnorbelladine + [Reduced NADPH---hemoprotein reductase] + Oxygen <=> (4aR,10bS)-Noroxomaritidine + [Oxidized NADPH---hemoprotein reductase] + 2 H2O

[Compounds]
H2O (C00001, H2O)
Oxygen (C00007, O2)
[Reduced NADPH---hemoprotein reductase] (C03024)
[Oxidized NADPH---hemoprotein reductase] (C03161)
4'-O-Methylnorbelladine (C16702, C16H19NO3)
(4aR,10bS)-Noroxomaritidine (C21406, C16H17NO3)

[Substrate-product pairs]
4'-O-Methylnorbelladine / (4aR,10bS)-Noroxomaritidine (RC03449)

[Pathways]
Isoquinoline alkaloid biosynthesis (map00950)
Biosynthesis of secondary metabolites (map01110)

This reaction is 4'-O-methylnorbelladine,NADPH---hemoprotein reductase:oxygen oxidoreductase (noroxomaritidine-forming).
KEGG reaction R11483

[Enzymes]
noroxomaritidine synthase (EC 1.14.19.50)

[Orthologs]
noroxomaritidine synthase (CYP96T1, K21208)

[Cross-references]
RHEA: 51267
